Review of Prostanoid Receptors: Expression, Characterization, Regulation, and Mechanism of Action
A Review of Prostanoid Receptors: Expression, Characterization, Regulation, and Mechanism of Action. Roger G. Biringer. J Cell Commun Signal. 2021 Jun;15(2):155-184. PMC7991060, F1

Prostanoid metabolic pathway. Gene designations are given for the participating enzymes (rounded boxes), accepted acronyms given for metabolites (ovals), and accepted acronyms for receptors (grey boxes). Receptor binding only indicated for metabolites with an EC50 in the nM range. Enzymes: AKR1B1, aldo-keto reductase 1B1; AKR1C3, aldo-keto reductase 1C3; CBR1, carbonyl reductase 1; FAM213B, prostamide/prostaglandin F synthase; HPGDS, Hematopoietic prostaglandin D synthase; HSA, human serum albumin; PTGDS, prostaglandin D2 synthase; PTGES, prostaglandin E synthase; PTGES2, prostaglandin E synthase-2; PTGES3, prostaglandin E synthase-3; PTGIS, prostacyclin (PGI2) synthase; PTGS1, Prostaglandin G/H Synthase 1; PTGS2, Prostaglandin G/H Synthase 2; TBXAS1, Thromboxane A Synthase 1. Note: Figure 1 is in color

Candidate Homo sapiens genes, from OCR of the figure and alias matching: TBXAS1, AKR1C3, PTGS1, PTGS2, CBR1, PTGES3, PTGIS, PTGES2, PTGES, LTB4R2
